PIGT: pathway-derived functional interactions
Reactome functional interaction network. Organism: Homo sapiens.

- PIGT acts on [catalysis] PLAUR.
- PIGT is functionally linked, without direction, to [same complex] GPAA1, PIGK, PIGS, PIGU.